hsa-miR-4477a
Homo sapiens, miRTarBase

Content: experimentally tested microRNA to target interactions; genes are those of the organism named

Weak evidence from HITS-CLIP, PMID 19536157 (6):
- GPBP1 (GC-rich promoter binding protein 1)
- KBTBD6 (kelch repeat and BTB domain containing 6)
- GLUD1 (glutamate dehydrogenase 1)
- DCAF17 (DDB1 and CUL4 associated factor 17)
- BBOX1 (gamma-butyrobetaine hydroxylase 1)
- SGCD (sarcoglycan delta)

Weak evidence from HITS-CLIP, PMID 23313552 (5):
- UTP18 (UTP18 small subunit processome component)
- ERCC6 (ERCC excision repair 6, chromatin remodeling factor)
- CLIP1 (CAP-Gly domain containing linker protein 1)
- XRN2 (5'-3' exoribonuclease 2)
- WNK1 (WNK lysine deficient protein kinase 1)

Weak evidence from HITS-CLIP, PMID 23824327 (17):
- SSX5 (SSX family member 5)
- MLLT6 (MLLT6, PHD finger containing)
- TRIM33 (tripartite motif containing 33)
- SLFN13 (schlafen family member 13)
- CEP135 (centrosomal protein 135)
- RBM23 (RNA binding motif protein 23)
- WNT16 (Wnt family member 16)
- PRR15L (proline rich 15 like)
- MEMO1 (mediator of cell motility 1)
- MBOAT2 (membrane bound glycerophospholipid O-acyltransferase 2)
- UGT8 (UDP glycosyltransferase 8)
- GPATCH11 (G-patch domain containing 11)
- HNRNPA1 (heterogeneous nuclear ribonucleoprotein A1)
- JRKL (JRK like)
- SLC38A7 (solute carrier family 38 member 7)
- UEVLD (UEV and lactate/malate dehyrogenase domains)
- ARLN (allregulin)

Weak evidence from HITS-CLIP, PMID 27418678 (2):
- GINM1 (glycosylated integral membrane protein 1)
- RBM4B (RNA binding motif protein 4B)

Weak evidence from PAR-CLIP, HITS-CLIP, PMID 21572407 (1):
ACSL4

Weak evidence from PAR-CLIP, PMID 20371350 (21):
AASDHPPT, ABHD13, ARF6, CDADC1, CEBPB, CHSY1, FOXC1, GAL3ST3, HMGN2, HNRNPA2B1, LEPROT, LRRC58, PHF19, PPIF, PRNP, SCML2, SLC6A8, TRMT5, USP9Y, YDJC, ZNF703

Weak evidence from PAR-CLIP, PMID 21572407 (25):
ARF3, BRAP, CBX5, CCNE1, CD2AP, CLSPN, CRNKL1, ELK4, FEM1B, GOLIM4, HOXA13, LIMS1, LLGL2, LYRM2, MED13, MRFAP1, MRPL58, PDPK1, PPP6C, PURB, RPL10, RPS3, SMOC1, TMEM117, TRIM8

Weak evidence from PAR-CLIP, PMID 22012620 (19):
- BRI3BP (BRI3 binding protein)
- CCNB1 (cyclin B1)
- ERGIC2 (ERGIC and golgi 2)
- PHF6 (PHD finger protein 6)
- ZNF566 (zinc finger protein 566)
- SPIN4 (spindlin family member 4)
- CLEC4D (C-type lectin domain family 4 member D)
- GDPD1 (glycerophosphodiester phosphodiesterase domain containing 1)
- NUP35 (nucleoporin 35)
- RBM43 (RNA binding motif protein 43)
- BMP2K (BMP2 inducible kinase)
- ELAVL2 (ELAV like RNA binding protein 2)
- EEIG2 (EEIG family member 2)
- ARL8B (ARF like GTPase 8B)
- FEZ2 (fasciculation and elongation protein zeta 2)
- MTHFD2 (methylenetetrahydrofolate dehydrogenase (NADP+ dependent) 2, methenyltetrahydrofolate cyclohydrolase)
- UGT2A2 (UDP glucuronosyltransferase family 2 member A2)
- UGT2A1 (UDP glucuronosyltransferase family 2 member A1 complex locus)
- AMOTL1 (angiomotin like 1)

Weak evidence from PAR-CLIP, PMID 22100165 (5):
- ALG14 (ALG14 UDP-N-acetylglucosaminyltransferase subunit)
- CHD8 (chromodomain helicase DNA binding protein 8)
- NHS (NHS actin remodeling regulator)
- DSEL (dermatan sulfate epimerase like)
- CUL3 (cullin 3)

Weak evidence from PAR-CLIP, PMID 22291592 (1):
- DOCK9 (dedicator of cytokinesis 9)

Weak evidence from PAR-CLIP, PMID 23446348 (16):
SAT1, RPS19, PSAT1, BTF3L4, FBXL13, SHMT1, HS3ST3B1, TMOD3, RPL7, MIER3, ARPP19, RPL15, HSPA13, ZIC5, TUBG1, ACTB

Weak evidence from PAR-CLIP, PMID 23592263 (14):
AKIRIN1 FOXN3 NAA50 NAPG NEDD9 PLIN3 POFUT1 R3HDM4 RPS14 SEMA7A SGMS1 SMAD5 SOCS3 ZNF644

Weak evidence from PAR-CLIP, PMID 23708386 (1):
TRIM24

Weak evidence from PAR-CLIP, PMID 24398324 (3):
CLEC2D, PLEKHA1, XPO4

Weak evidence from PAR-CLIP, PMID 27292025 (4):
CRK DLGAP3 GRB10 RPS24
